Organism: Homo sapiens

Receptors in cell-cell communication lists:
1. IFNAR1 (Interferon alpha/beta receptor 1): listed by CellCall (via LIANA), CellTalkDB, ConnectomeDB2025, Guide to Pharmacology (via LIANA), LRdb, NicheNet v1, NicheNet v2, OmniPath ligrecextra, Pavlicev 2017, Qiao 2014, Ramilowski 2015, connectomeDB2020, iTALK; secreted ligand; literature supported; stimulation; PMID 11278538, 1834641, 17174979, 21854986
2. IFNAR2 (Interferon alpha/beta receptor 2): listed by CellCall (via LIANA), CellTalkDB, ConnectomeDB2025, Guide to Pharmacology (via LIANA), LRdb, NicheNet v1, NicheNet v2, OmniPath ligrecextra, Pavlicev 2017, Qiao 2014, Ramilowski 2015, connectomeDB2020, iTALK; secreted ligand; literature supported; stimulation; PMID 11278538, 17174979, 21854986
3. IFNAR1+IFNAR2: listed by CellChatDB (via LIANA), CellChatDB v2, CellPhoneDB v5, Cellinker (via LIANA), ICELLNET (via LIANA), ICELLNET v2, LIANA consensus, OmniPath ligrecextra; IFN-I signalling; secreted signaling; KEGG: hsa04060; Signaling by Interferon; ligand-receptor; Cytokine: type 2; stimulation; PMID 9208871, 15032600, 11278538, 1834641
4. IFNA2+IFNAR1+IFNAR2: listed by CellPhoneDB (via LIANA), OmniPath ligrecextra

Ligand: IFNW1
Protein name: Interferon omega-1